Reaction: alpha,beta-Didehydroindole-3-propionic acid (MNXM166927) + H2O2 (MNXM732620) = indole-3-propanoate (MNXM57347) + O2 (MNXM735438)
Not balanced or not checked.
Compounds:
- alpha,beta-Didehydroindole-3-propionic acid (MNXM166927; sabiorkM:21300)
- H2O2 (MNXM732620; chebi:16240), H2O2, charge 0, SMILES [H]OO[H]
- indole-3-propanoate (MNXM57347; chebi:82916), C11H10NO2, charge -1, SMILES O=C([O-])CCC1=CNC2=C1C=CC=C2
- O2 (MNXM735438; chebi:15379), O2, charge 0, SMILES O=O

The same reaction in each source database:
- SABIO-RK: O2 + Indole-3-propionic acid = H2O2 + alpha,beta-Didehydroindole-3-propionic acid

Names: tryptophan alpha,beta-oxidase
EC numbers: 1.3.3.10 (tryptophan alpha,beta-oxidase)
Source identifiers: SABIO-RK 7184
MetaNetX MNXR133259
